Hypoxia as a Modulator of Inflammation and Immune Response in Cancer
Hypoxia as a Modulator of Inflammation and Immune Response in Cancer. Rosa A. Castillo-Rodríguez, et al. Cancers (Basel). 2022 May;14(9):2291. PMC9099524, F2

Interrelation between the HIF pathway, inflammation, and cancer. (a) In ccRCC, VHL is inactive, leading to HIF-1α and HIF-2α accumulation. As a consequence, there is a decrease in antitumoral response due to low levels of HIF-1α, IFN, and CD8+ inactivated cells. (b) Inflammation- induced by COPD with the overexpression of HIF-1α leads to overactivation of KRAS signaling and cancer. (c) Viruses such as HBV also induce inflammation that synergizes with hypoxia as factors to induce cancer. (d) Correlation between the expression of TLR and nuclear HIF-1α was observed in early carcinogenesis of the pancreas. (e) IL-6, NF-κB, and IFN-α induce the overexpression of HIF-1α; indirectly, TNF-α and MCP1 also induce HIF-1α through the NF-κB/COX2 axis. HIF-1α also induces the expression of COX2. (f) HIF-1α stimulates TAMs and tumoral cells to release IL-1β, which stimulates CAFs. Tumoral cells also secrete TGF-β. (g) HIF-1α induces and regulates the expression of CD39 and CD73 to obtain eADO. (h) Hypoxic tumoral cells release exosomes enriched with molecules, such as TGFβ-inducing M2 TAMs recruitment. Abbreviations: clear cell renal cell carcinoma, ccRCC; chronic obstructive pulmonary disease, COPD; hepatitis B virus, HBV; toll-like receptors, TLR; interleukin 1-beta, IL-1β; tumor necrosis factor-α, TNF-α; interferons, IFN; monocyte chemoattractant protein 1, MCP1; extracellular adenosine, eADO. See more details in the main text. Lung icon of b is from Servier Medical Art. Servier Medical Art by Servier is licensed under a Creative Commons Attribution 3.0 Unported License (https://creativecommons.org/licenses/by/3.0/, accessed on 2 January 2022).

Possible Homo sapiens genes, matched automatically to the figure's text: IL1B, STAT3, MT-CO2, KRAS
Possible Mus musculus genes, matched automatically to the figure's text: Caf, Stat3, mt-Co2, Kras, Ifna, Hif1a
